Natural Product Sugar Biosynthesis and Enzymatic Glycodiversification
PMC2796923
